References for The Plant Substituted Polycyclic Aromatic Hydrocarbon Uptake (sub-PAH) Family (TC 9.C.23)

Yang, H., X. Zhang, C. Yan, R. Zhou, J. Li, S. Liu, Z. Wang, J. Zhou, L. Zhu, and H. Jia. (2024). Novel Insights into the Promoted Accumulation of Nitro-Polycyclic Aromatic Hydrocarbons in the Roots of Legume Plants. Environ Sci Technol 58: 2058-2068.